A human gene variant entry

## Variations
  mutations; OmimVar: 604834

## Networks
  Amyotrophic lateral sclerosis (nt06464)
  Pathways of neurodegeneration (nt06466)
  TLR signaling (nt06517)
  Mitophagy (nt06536)

## Diseases
  Amyotrophic lateral sclerosis (ALS) (H00058)
  Frontotemporal dementia and amyotrophic lateral sclerosis (H02342)
  Infection-induced acute encephalopathy (H02536)

The variant described above: TBK1 mutation
KEGG variant 29110v1, Homo sapiens
Type: Loss of function
Gene: TBK1  serine/threonine-protein kinase TBK1

## References
  Khalil B and Lievens JC. Mitochondrial quality control in amyotrophic lateral sclerosis: towards a common pathway? Neural Regen Res 12:1052-1061 (2017) doi:10.4103/1673-5374.211179
  Pottier C et al. Whole-genome sequencing reveals important role for TBK1 and OPTN mutations in frontotemporal lobar degeneration without motor neuron disease. Acta Neuropathol 130:77-92 (2015) doi:10.1007/s00401-015-1436-x
  Herman M et al. Heterozygous TBK1 mutations impair TLR3 immunity and underlie herpes simplex encephalitis of childhood. J Exp Med 209:1567-82 (2012) doi:10.1084/jem.20111316
